Relations of Homo sapiens LINC01635 in Comparative Toxicogenomics Database, through Pathway Commons

LINC01635 is affected by S-(1,2-dichlorovinyl)-L-cysteine [PMID 35811015]; methylisothiazolinone [PMID 31629900].